Glutaminolysis and glucose metabolism in cancer cells
Metabolic Reprogramming in Thyroid Carcinoma. Raquel Guimaraes Coelho, et al. Front Oncol. 2018;8:82. PMC5876306, F2

Glutaminolysis and glucose metabolism in cancer cells. The higher glycolytic pathway contributes not only to the production of ATP per glucose consumed, but also feeds other biosynthetic pathways. Deviation of glyceraldehyde-3P to glycerol-3P is important for lipogenesis. Glucose-6P can also shift toward the phosphate pentose pathway that provides ribulose-5-phosphate and NADPH to nucleotide synthesis. On the other hand, glutamine uptake maintains the anaplerotic process in the TCA cycle. Glutamine is taken up via the transporter ASCT and is converted into glutamate. Glutamate together with pyruvate can be metabolized by GPT producing α-ketoglutarate and alanine; glutamate is metabolized producing α-ketoglutarate and aspartate by GOT; or glutamate is metabolized by glutamate dehydrogenase (GLUTD) forming α-ketoglutarate. All these reactions contribute to support the TCA cycle. Citrate outside mitochondria contributes to the de novo formation of fatty acids and aminoacids. Cancer cell metabolism is also characterized by the upregulation of lactate dehydrogenase to facilitate the conversion of pyruvate to lactate, which is then secreted to the tumor microenvironment via the MCT. Abbreviations: ASCT, Asc-type amino acid transporter; ETC, electron transport chain; GLUT1/3, glucose transporter 1 or 3; TCA, tricarboxylic acid; GOT, glutamate-oxaloacetate transaminase; GPT, glutamate–pyruvate transaminase; MCT, monocarboxylate transporter.
